Regulon: NrtR regulon
Organism: Renibacterium salmoninarum ATCC 33209
Source: RegPrecise 3
Regulator type: Transcription factor
Regulation mode: repressor
Size: 4 genes in 1 operons
Method: comparative genomics reconstruction; positions are relative to the first gene's start codon
Biological process: NAD biosynthesis
Effector: Adenosine diphosphate ribose
Regulator family: NrtR
Regulator locus tag: RSal33209_1516
Regulog: NrtR - Micrococcineae

Regulated operons:
- nrtR-nadA-nadB-nadB. Site: TTAAAGTCAAAATGACTATAA at -11 (score 6.3). Genes: nrtR (RSal33209_1516): Nudix-related transcriptional regulator NrtR; nadA (RSal33209_1517): Quinolinate synthetase (EC 4.1.99.-); nadB (RSal33209_1518): L-aspartate oxidase (EC 1.4.3.16); nadB (RSal33209_1519): L-aspartate oxidase (EC 1.4.3.16).
